# hsa-miR-6780b-3p

Organism: Homo sapiens
Source: miRTarBase
Content: experimentally tested microRNA to target interactions; genes are those of the organism named

Weak evidence from HITS-CLIP, PMID 19536157 (6):
FGG, NUDT7, TCF20, ZBTB43, SLC12A3, PXDN

Weak evidence from HITS-CLIP, PMID 23313552 (10):
- ANGEL1 (angel homolog 1)
- CAMLG (calcium modulating ligand)
- DUSP2 (dual specificity phosphatase 2)
- MICA (MHC class I polypeptide-related sequence A)
- MYO1B (myosin IB)
- RAB4A (RAB4A, member RAS oncogene family)
- SLC39A10 (solute carrier family 39 member 10)
- SPATA2 (spermatogenesis associated 2)
- TAF8 (TATA-box binding protein associated factor 8)
- WAC (WW domain containing adaptor with coiled-coil)

Weak evidence from HITS-CLIP, PMID 23824327 (40):
AQP6, ATF6B, BAHD1, CBY3, CDC42EP4, DYRK4, EPX, FAM86C1P, FSTL4, GLP1R, GRSF1, KANK2, KLHL12, KLHL23, LHFPL2, LILRA2, LRRC3C, LZTR1, MACF1, MCU, MRPL49, PHKG1, POLR3K, RBM28, SC5D,
SLC16A4, SLC35A2, SLC7A6OS, SSH2, SSTR3, TBCK, TLX1, TNFRSF12A, TOR1AIP1, TTC38, VWA1, ZDHHC21, ZNF446, ZNF623, ZNF681

Weak evidence from HITS-CLIP, PMID 27418678 (1):
- CACNA1A (calcium voltage-gated channel subunit alpha1 A)

Weak evidence from HITS-CLIP, PMID 28735896 (1):
- CPE (carboxypeptidase E)

Weak evidence from PAR-CLIP, PMID 20371350 (3):
RANBP1 IRF2BP2 NAV1

Weak evidence from PAR-CLIP, PMID 21572407 (1):
- CD46 (CD46 molecule)

Weak evidence from PAR-CLIP, PMID 22012620 (3):
CYP2C19, POLD3, SH3TC2

Weak evidence from PAR-CLIP, PMID 22100165 (5):
CACNA1C, CYP11B2, MAGEB10, LIPC, PGRMC2

Weak evidence from PAR-CLIP, PMID 22291592 (1):
- TMEFF2 (transmembrane protein with EGF like and two follistatin like domains 2)

Weak evidence from PAR-CLIP, PMID 23446348 (4):
- PPP6R3 (protein phosphatase 6 regulatory subunit 3)
- AP2B1 (adaptor related protein complex 2 subunit beta 1)
- IREB2 (iron responsive element binding protein 2)
- SOCS5 (suppressor of cytokine signaling 5)

Weak evidence from PAR-CLIP, PMID 23592263 (7):
- IL38 (interleukin 38)
- ZDHHC20 (zDHHC palmitoyltransferase 20)
- BCAN (brevican)
- DYRK3 (dual specificity tyrosine phosphorylation regulated kinase 3)
- SOD2 (superoxide dismutase 2)
- TMEM170B (transmembrane protein 170B)
- PRICKLE1 (prickle planar cell polarity protein 1)

Weak evidence from PAR-CLIP, PMID 23708386 (1):
SPPL3

Weak evidence from PAR-CLIP, PMID 24398324 (1):
L2HGDH

Weak evidence from PAR-CLIP, PMID 26701625 (1):
- RPS6KA4 (ribosomal protein S6 kinase A4)

Weak evidence from PAR-CLIP, PMID 27292025 (5):
KIF3A, MEIS1, MYO18A, PPP1R12B, PRRC2C
